Organism: Homo sapiens
Source: OmniPath curated transcription factor targets

Targets, with the resources that list them (1):
- FOXA2 (forkhead box A2): KEGG

Transcription factor: SLC25A22 (solute carrier family 25 member 22)
